SEED subsystem: pyrimidine conversions

Functional roles, each with the reactions it catalyses.

Nucleoside diphosphate kinase (EC 2.7.4.6)
  ATP + UDP <=> ADP + UTP (rxn00117)
  ATP + GDP <=> ADP + GTP (rxn00237)
  ATP + CDP <=> ADP + CTP (rxn00409)
  ATP + IDP <=> ADP + ITP (rxn00515)
  ATP + dADP <=> ADP + dATP (rxn00839)
  ATP + dGDP <=> ADP + dGTP (rxn01353)
  ATP + dTDP <=> ADP + TTP (rxn01512)
  ATP + dCDP <=> ADP + dCTP (rxn01673)
  ATP + dUDP <=> ADP + dUTP (rxn01678)
Uridine kinase (EC 2.7.1.48)
  ATP + Cytidine <=> ADP + CMP + H+ (rxn00365)
  UTP + Cytidine <=> UDP + CMP + H+ (rxn00368)
  GTP + Cytidine <=> GDP + CMP + H+ (rxn00369)
  ATP + Uridine <=> ADP + H+ + UMP (rxn00709)
  GTP + Uridine <=> GDP + H+ + UMP (rxn00713)
  ITP + Uridine <=> H+ + IDP + UMP (rxn00715)
Uridine kinase (EC 2.7.1.48) [C1]
  ATP + Cytidine <=> ADP + CMP + H+ (rxn00365)
  UTP + Cytidine <=> UDP + CMP + H+ (rxn00368)
  GTP + Cytidine <=> GDP + CMP + H+ (rxn00369)
  ATP + Uridine <=> ADP + H+ + UMP (rxn00709)
  UTP + Uridine <=> UDP + H+ + UMP (rxn00712)
  GTP + Uridine <=> GDP + H+ + UMP (rxn00713)
  ITP + Uridine <=> H+ + IDP + UMP (rxn00715)
  dATP + Cytidine <=> CMP + H+ + dADP (rxn01128)
  dATP + Uridine <=> H+ + UMP + dADP (rxn01129)
  dGTP + Uridine <=> H+ + UMP + dGDP (rxn01370)
  dGTP + Cytidine <=> CMP + H+ + dGDP (rxn01510)
  TTP + Cytidine <=> CMP + H+ + dTDP (rxn01515)
  Uridine + TTP <=> H+ + UMP + dTDP (rxn01516)
  Uridine + dCTP <=> H+ + UMP + dCDP (rxn01674)
  Uridine + dUTP <=> H+ + UMP + dUDP (rxn01679)
  dCTP + Cytidine <=> CMP + H+ + dCDP (rxn01705)
  dUTP + Cytidine <=> CMP + H+ + dUDP (rxn01706)
5'-nucleotidase (EC 3.1.3.5)
  H2O + AMP => Phosphate + Adenosine (rxn00132)
  H2O + CMP => Phosphate + Cytidine (rxn00363)
  H2O + UMP => Phosphate + Uridine (rxn00708)
  H2O + IMP <=> Phosphate + Inosine (rxn00831)
  H2O + GMP <=> Phosphate + Guanosine (rxn00913)
  H2O + dTMP <=> Phosphate + Thymidine (rxn01145)
  H2O + dCMP => Phosphate + Deoxycytidine (rxn01218)
  H2O + dGMP => Phosphate + Deoxyguanosine (rxn01445)
  H2O + dAMP => Phosphate + Deoxyadenosine (rxn01507)
  H2O + dUMP => Phosphate + Deoxyuridine (rxn01521)
  H2O + Nicotinamide ribonucleotide <=> Phosphate + N-Ribosylnicotinamide (rxn01670)
  H2O + XMP <=> Phosphate + Xanthosine (rxn01961)
  H2O + Nicotinate ribonucleotide => Phosphate + Nicotinate D-ribonucleoside (rxn02400)
Purine nucleoside phosphorylase (EC 2.4.2.1)
  Phosphate + Adenosine <=> Adenine + Ribose 1-phosphate (rxn01138)
  Phosphate + Inosine <=> HYXN + Ribose 1-phosphate (rxn01358)
  Phosphate + Deoxyguanosine <=> Guanine + deoxyribose-1-phosphate (rxn01446)
  Phosphate + Guanosine <=> Guanine + Ribose 1-phosphate (rxn01548)
  Phosphate + N-Ribosylnicotinamide <=> H+ + Nicotinamide + Ribose 1-phosphate (rxn01646)
  Phosphate + Nicotinate D-ribonucleoside <=> H+ + Niacin + Ribose 1-phosphate (rxn01647)
  Phosphate + Xanthosine <=> XAN + Ribose 1-phosphate (rxn01649)
  Phosphate + Deoxyuridine <=> Uracil + deoxyribose-1-phosphate (rxn01799)
  Phosphate + Deoxyadenosine <=> Adenine + deoxyribose-1-phosphate (rxn01859)
  Phosphate + Deoxyinosine <=> HYXN + deoxyribose-1-phosphate (rxn01985)
Thymidine phosphorylase (EC 2.4.2.4)
  Phosphate + Thymidine <=> Thymine + deoxyribose-1-phosphate (rxn01146)
Pyrimidine-nucleoside phosphorylase (EC 2.4.2.2)
  Phosphate + Uridine <=> Uracil + Ribose 1-phosphate (rxn01366)
  Phosphate + Cytidine <=> Cytosine + Ribose 1-phosphate (rxn01648)
  Phosphate + Deoxyuridine <=> Uracil + deoxyribose-1-phosphate (rxn01799)
Uridine phosphorylase (EC 2.4.2.3)
  Phosphate + Uridine <=> Uracil + Ribose 1-phosphate (rxn01366)
Uracil phosphoribosyltransferase (EC 2.4.2.9)
  PPi + UMP <=> Uracil + PRPP (rxn00711)
Cytidylate kinase (EC 2.7.4.14)
  ATP + CMP <=> ADP + CDP (rxn00364)
  ITP + Cytidine <=> CMP + H+ + IDP (rxn00707)
  ATP + dCMP <=> ADP + dCDP (rxn01219)
Deoxycytidine triphosphate deaminase (EC 3.5.4.13)
  H2O + CTP + H+ => NH3 + UTP (rxn00407)
  H2O + H+ + dCTP <=> NH3 + dUTP (rxn01672)
CTP synthase (EC 6.3.4.2)
  ATP + NH3 + UTP <=> ADP + Phosphate + CTP + 2 H+ (rxn00410)
  H2O + ATP + L-Glutamine + UTP <=> ADP + Phosphate + L-Glutamate + CTP + 2 H+ (rxn00412)
Bis(5'-nucleosyl)-tetraphosphatase (asymmetrical) (EC 3.6.1.17)
  H2O + UppppU => UTP + 2 H+ + UMP (rxn00714)
Cytosine deaminase (EC 3.5.4.1)
  H2O + H+ + Cytosine => NH3 + Uracil (rxn00717)
  H2O + H+ + 5-Methylcytosine => NH3 + Thymine (rxn01025)
2',3'-cyclic-nucleotide 2'-phosphodiesterase (EC 3.1.4.16)
  H2O + 2',3'-Cyclic AMP => H+ + 3'-AMP (rxn02521)
  H2O + 2',3'-Cyclic UMP => H+ + 3'-UMP (rxn02522)
  H2O + 2',3'-Cyclic CMP => H+ + 3'-CMP (rxn02762)
  H2O + 2',3'-Cyclic GMP => H+ + Gp (rxn03483)
Thioredoxin reductase (EC 1.8.1.9)
  NADPH + H+ + trdox <=> NADP + trdrd (rxn05289)
Thymidine kinase (EC 2.7.1.21)
  ATP + Thymidine <=> ADP + H+ + dTMP (rxn01143)
  ATP + Deoxyuridine <=> ADP + H+ + dUMP (rxn01518)
Deoxycytidine kinase (EC 2.7.1.74)
  ATP + Deoxycytidine <=> ADP + H+ + dCMP (rxn01220)
Deoxycytidylate 5-hydroxymethyltransferase (EC 2.1.2.8)
  H2O + 5-10-Methylenetetrahydrofolate + dCMP <=> Tetrahydrofolate + 5-Hydroxymethyldeoxycytidylate (rxn01223)
Cytidine deaminase (EC 3.5.4.5)
  H2O + H+ + Cytidine => NH3 + Uridine (rxn01368)
  H2O + H+ + Deoxycytidine => NH3 + Deoxyuridine (rxn01800)
Thymidylate kinase (EC 2.7.4.9)
  ATP + dTMP <=> ADP + dTDP (rxn01513)
Thymidylate synthase (EC 2.1.1.45)
  5-10-Methylenetetrahydrofolate + dUMP => dTMP + Dihydrofolate (rxn01520)
Thymidylate synthase (FAD) (EC 2.1.1.148)
  5-10-Methylenetetrahydrofolate + dUMP + FADH2 => FAD + Tetrahydrofolate + dTMP (rxn04464)

Class: Nucleosides and Nucleotides > Pyrimidines